1,3-dinitropyrene
Rattus norvegicus, Comparative Toxicogenomics Database, MeSH C037413

Interactions in context:
- CYP1A1 protein affects the metabolism of 1,3-dinitropyrene (PMID 2180560)
- CYP1A2 protein affects the metabolism of 1,3-dinitropyrene (PMID 2180560)
- NQO1 protein affects the susceptibility to 1,3-dinitropyrene (PMID 1774770)
- NQO1 protein results in increased reduction of 1,3-dinitropyrene (PMID 1774770)
